Mg-protoporphyrin IX (cpd40090) in ModelSEED biochemistry

formula C34H30MgN4O4, charge -2; SMILES C=CC1=C(C)C2=[N]3->[Mg]45<-[N]6=C(C=c7c(C)c(C=C)c([n]74)=C2)C(C)=C(CCC(=O)[O-])C6=Cc2c(CCC(=O)[O-])c(C)c([n]25)C=C13

ChEBI 60492

Formed in:
- H2O + ATP + Mg + Protoporphyrin <=> ADP + Phosphate + 3 H+ + Mg-protoporphyrin IX (rxn48871)
Consumed in:
- S-Adenosyl-L-methionine + Mg-protoporphyrin IX <=> S-Adenosyl-homocysteine + Mg-protoporphyrin IX 13-monomethyl ester (rxn49165)